Pathway: butanoate metabolism
Organism: Mycobacterium tuberculosis (strain CDC 1551 / Oshkosh)

Class: Lipid metabolism

Member: 3-hydroxybutyryl-CoA dehydrogenase, gene fadB2 (MT0484), UniProt P9WNP6, EC 1.1.1.157
  3-hydroxybutanoyl-CoA + NAD(+) = acetoacetyl-CoA + NADH + H(+) [RHEA:42048]
  (3S)-3-hydroxybutanoyl-CoA + NADP(+) = acetoacetyl-CoA + NADPH + H(+) [RHEA:16197]
